Reaction: H+ + NADPH + 3-Fluoro-D-glucose <-> NADP+ + 3-Fluoro-D-sorbitol (SABIO-RK)
MetaNetX Reaction: MNXR129657

Bos taurus: aldehyde reductase (EC 1.1.1.21).
  - 3-Fluoro-D-glucose + NADPH + H+ => NADP+ + 3-Fluoro-D-sorbitol; rate law Michaelis-Menten; pH 7.2, 27 °C; Km(3-Fluoro-D-glucose) 0.00031 ± 5e-05 M, concentration(3-Fluoro-D-glucose) 0 to 0.0062 M, Km(3-Fluoro-D-glucose) 7.4e-07 ± 1.2e-07 M, kcat 0.275 ± 0.03 s^-1, kcat/Km(3-Fluoro-D-glucose) 3.717e+05 ± 4.833e+04 M^-1 s^-1, concentration(NADPH) 0.00016 M